Monobactam biosynthesis in Xylella fastidiosa
Subsystem of Oliveira2022 - GSM Model of the Xylella fastidiosa’s_iMS508 (BioModels MODEL2205020002), a genome-scale metabolic model of Xylella fastidiosa. It holds 5 reactions and 5 genes.

- ATP + Sulfate → Diphosphate + Adenylyl sulfate in the cytoplasmic. ATP+Sulfate=>Diphosphate+Adenylylsulfate (EC 2.7.7.4), encoded by B9J09_RS07340 and B9J09_RS07335.
- L-Aspartate 4-semialdehyde + Pyruvate ⇌ (2S,4S)-4-Hydroxy-2,3,4,5-tetrahydrodipicolinate + H2O in the cytoplasmic. L-Aspartate4-semialdehyde+Pyruvate<=>(2S,4S)-4-Hydroxy-2,3,4,5-tetrahydrodipicolinate+H2O (EC 4.3.3.7), encoded by B9J09_RS09775.
- (2S,4S)-4-Hydroxy-2,3,4,5-tetrahydrodipicolinate + NADPH + H+ → NADP+ + 2,3,4,5-Tetrahydrodipicolinate + H2O in the cytoplasmic. (2S,4S)-4-Hydroxy-2,3,4,5-tetrahydrodipicolinate+NADPH+H+=>2,3,4,5-Tetrahydrodipicolinate+NADP++H2O (EC 1.17.1.8), encoded by B9J09_RS09170.
- (2S,4S)-4-Hydroxy-2,3,4,5-tetrahydrodipicolinate + NADH + H+ → 2,3,4,5-Tetrahydrodipicolinate + NAD+ + H2O in the cytoplasmic. (2S,4S)-4-Hydroxy-2,3,4,5-tetrahydrodipicolinate+NADH+H+=>2,3,4,5-Tetrahydrodipicolinate+NAD++H2O (EC 1.17.1.8), encoded by B9J09_RS09170.
- L-Aspartate + ATP → ADP + 4-Phospho-L-aspartate in the cytoplasmic. ATP+L-Aspartate=>ADP+4-Phospho-L-aspartate (EC 2.7.2.4), encoded by B9J09_RS03795.

Genes: B9J09_RS07340, B9J09_RS07335, B9J09_RS09170, B9J09_RS09775, B9J09_RS03795